Ortholog: LuxR family transcriptional regulator, regulator of acetate metabolism
KEGG ortholog K21685
Symbol: ramA

Functional classification:
KEGG Orthology (KO) > Brite Hierarchies > Protein families: genetic information processing > Transcription factors
Transcription factors > Prokaryotic type > Helix-turn-helix > LuxR family

Cross-references:
COG: COG2197

References:
Cramer A et al. Identification of RamA, a novel LuxR-type transcriptional regulator of genes involved in acetate metabolism of Corynebacterium glutamicum. J Bacteriol 188:2554-67 (2006) PMID:16547043
